Networks top-ranked by Ingenuity Pathway analysis after knockdown of TP53 (A) and LSR1+TP53 (B)
Increased cell motility and invasion upon knockdown of lipolysis stimulated lipoprotein receptor (LSR) in SW780 bladder cancer cells. Malene Herbsleb, et al. BMC Med Genomics. 2008;1:31-31. PMC2492871, Figure 4

Networks top-ranked by Ingenuity Pathway analysis after knockdown of TP53 (A) and LSR1+TP53 (B). Coloured genes are upregulated (yellow) or downregulated (blue) more than 2-fold. "Focus genes" (bold) were defined as genes with a mean log ratio of ≥ |1| compared to mock transfected cells. The horizontal lines separate different cellular compartments.

Candidate Homo sapiens genes, from OCR of the figure and alias matching: SPINK1, BNIP3, TNFAIP2, S100A4, RRM2B
